Free fatty acids regulate insulin secretion

Organism: Homo sapiens
Source: Reactome R-HSA-400451; GO: positive regulation of insulin secretion (GO:0032024)

Parent pathway: Regulation of insulin secretion
Contains the pathways:
- Intracellular metabolism of fatty acids regulates insulin secretion
- Fatty Acids bound to GPR40 (FFAR1) regulate insulin secretion

Free fatty acids augment the glucose-triggered secretion of insulin. The augmentation is believed to be due to the additive effects of the activation of the free fatty acid receptor 1 (FFAR1 or GPR40) and the metabolism of free fatty acids within the pancreatic beta cell. This module describes each pathway.
PMID: 17130640, 18606873, 17395749, 18827341, 15047616

Participating genes (sub-pathways included) (11): ACSL3, ACSL4, CD36, FFAR1, GNA11, GNA14, GNA15, GNAQ, PLCB1, PLCB2, PLCB3